Organism: Homo sapiens
Category: Metabolite Pathway / Drug Metabolism

Description:
Ifosfamide is an alkylating agent used in the treatment of certain cancers. Following absorption, ifosfamide is converted into 4-hydroxyifosfamide by a variety of cytochrome P450 isozymes in the liver. 4-Hydroxyifosfamide crosses the plasma membrane of the cancer cell and spontaneuosly forms aldoifosfamide. This is a reversible reaction. Aldoifosfamide can decompose into acrolein and ifosforamide mustard. Ifosforamide mustard is the active alkylating agent and forms alkyl adducts with DNA through an ifosforamide aziridinium intermediate. Alkylation of DNA causes DNA damage and ultimately cell death.

Reactions and transport:
1. Ifosfamide + Oxygen + NADPH + Hydrogen Ion => Water + 4-Hydroxyifosfamide + NADP; catalyst: Cytochrome P450 3A4 (CYP3A4), Cytochrome P450 2C9 (CYP2C9), Cytochrome P450 2C8 (CYP2C8), Cytochrome P450 2B6 (CYP2B6), Cytochrome P450 3A5 (CYP3A5), Cytochrome P450 2A6 (CYP2A6); EC 1.14.14.1; in Endoplasmic Reticulum Membrane
2. 4-Hydroxyifosfamide => 4-Ketoifosfamide
3. 4-Hydroxyifosfamide => Aldoifosfamide
4. Transport: Aldoifosfamide => Aldoifosfamide; in Cytoplasm
5. Aldoifosfamide + Water + NAD => Hydrogen Ion + Carboxyifosfamide + NADH; catalyst: Retinal dehydrogenase 1 (ALDH1A1); EC 1.2.1.36; in Cytoplasm
6. Aldoifosfamide => Alcoifosfamide
7. Aldoifosfamide => Acrolein
8. Acrolein + Water + NAD => Hydrogen Ion + Acrylic acid + NADH; catalyst: Retinal dehydrogenase 1 (ALDH1A1), Aldehyde dehydrogenase, dimeric NADP-preferring (ALDH3A1); EC 1.2.1.36; in Cytoplasm
9. Aldoifosfamide => Isophosphamide mustard
10. Isophosphamide mustard => Chloride ion
11. Isophosphamide mustard => Ifosforamide Aziridinium
12. Water + Ifosfamide + Oxygen => Hydrogen peroxide + 2-Dechloroethylifosfamide + Chloroacetaldehyde + 3-Dechloroethylifosfamide; catalyst: Cytochrome P450 3A4 (CYP3A4), Cytochrome P450 3A5 (CYP3A5), Cytochrome P450 2B6 (CYP2B6); in Endoplasmic Reticulum Membrane

Proteins:
Cytochrome P450 3A4 (CYP3A4, P08684); Cytochrome P450 2B6 (CYP2B6, P20813); Cytochrome P450 3A5 (CYP3A5, P20815); Cytochrome P450 2A6 (CYP2A6, P11509); Cytochrome P450 2C8 (CYP2C8, P10632); Aldehyde dehydrogenase, dimeric NADP-preferring (ALDH3A1, P30838); Cytochrome P450 2C9 (CYP2C9, P11712); Retinal dehydrogenase 1 (ALDH1A1, P00352)

Metabolites:
2-Dechloroethylifosfamide; 3-Dechloroethylifosfamide; 4-Hydroxyifosfamide; 4-Ketoifosfamide; Acrolein; Acrylic acid; Alcoifosfamide; Aldoifosfamide; Carboxyifosfamide; Chloride ion; Chloroacetaldehyde; Hydrogen Ion; Hydrogen peroxide; Ifosfamide; Ifosforamide Aziridinium; Isophosphamide mustard; NAD; NADH; NADP; NADPH; Oxygen; Water

References:
PMID 9322882, PMID 11668219, PMID 3500169, PMID 3697070, PMID 2827463, PMID 14702039, PMID 11470993, PMID 15190123, PMID 2573390, PMID 11181494, PMID 3460094, PMID 3267210, PMID 8569713, PMID 7811260, PMID 2732228, PMID 9409631

Pathway: Ifosfamide Metabolism Pathway (SMP0000605, PW000581)